Inhibition of Apoptosis (part 2 of 2)
Organism: Homo sapiens
SIGNOR pathway: SIGNOR-IOAView

Causal relations, from stimulus to outcome:
AKT (protein family) down-regulates Apoptosis (phenotype) (indirect).
  Evidence (PMID 14663477; in vitro): Multiple studies supporting the role of Akt in apoptosis suppression have connected Akt to cell death regulation either by demonstrating its downregulation following pro-apoptotic insults, or by using gene-transfer experiments that transduce both activated, anti-apoptotic and inactive, pro-apoptotic mutants of Akt.

AKT (protein family) up-regulates Survival (phenotype) (indirect).
  Evidence (PMID 16288293; Homo sapiens): Akt promotes both cell growth and cell survival by inactivating its downstream substrates including GSK3, BAD, FOXO and TSC2.
  Evidence (PMID 15526160; Homo sapiens, mast cell): c-Kit promotes survival via PI3-kinase-dependent activation of Akt and phosphorylation of Bad, a pro-apoptotic molecule, at S136 in vivo.

AKT (protein family) down-regulates BRAF by phosphorylation at Ser428 (GPQRERKsSSSSEDR), Thr440 (EDRNRMKtLGRRDSS), Ser364 (FGQRDRSsSAPNVHI).
  Evidence (PMID 10869359; Homo sapiens): We show that phosphorylation of b-raf by akt occurs at multiple residues within its amino terminal regulatory domain, at both the conserved and unique phosphorylation sites. Akt phosphorylated b-raf on s364 and s428 to inactivate its kinase activity b-raf contains three akt consensus sites, table i. One site, ser364 is conserved with c-raf;however, two sites, ser428 and thr439, are unique to b-raf

AKT (protein family) down-regulates the activity of FOXO3 by phosphorylation at Ser253 (APRRRAVsMDNSNKY), Thr32 (QSRPRSCtWPLQRPE), Ser315 (DFRSRTNsNASTVSG).
  Evidence (PMID 19188143; Homo sapiens, breast cancer cell, prostate gland cancer cell, leukemia cell, glioblastoma cell): Akt-dependent phosphorylation of foxo3a (thr32, ser253, and ser315 for human foxo3) enhances foxo3a/14?3?3 Interaction and promotes foxo3a nuclear export to the cytoplasm, resulting in the repression of foxo3a transcriptional function
  Evidence (PMID 19188143; Homo sapiens, breast cancer cell, prostate gland cancer cell, leukemia cell, glioblastoma cell): Akt-dependent phosphorylation of foxo3a (thr32, ser253, and ser315 for human foxo3) enhances foxo3a/14-3-3 Interaction and promotes foxo3a nuclear export to the cytoplasm, resulting in the repression of foxo3a transcriptional function
  Evidence (PMID 14981546; Mus musculus): Phosphorylation of Foxo proteins through FLT3-ITD signaling promotes their translocation from the nucleus into the cytoplasm, which requires the presence of conserved Akt phosphorylation sites in Forkhead transcription factors and PI3K activity.

AKT (protein family) destabilizes FOXO3 by phosphorylation at Ser315 (DFRSRTNsNASTVSG), Ser253 (APRRRAVsMDNSNKY), Thr32 (QSRPRSCtWPLQRPE).
  Evidence (PMID 19951971): AKT phosphorylates FOXO3a at three conserved sites (Thr32, Ser253 and Ser315), therefore creating binding sites for the 14-3-3 chaperone proteins and leading to the active export of FOXO3a to the cytoplasm where it is targeted for proteasomal degradation.

AKT (protein family) down-regulates the activity of BCL2L11 by phosphorylation at Ser87 (FIFMRRSsLLSRSSS).
  Evidence (PMID 16282323; Homo sapiens): Recombinant Akt could directly phosphorylate a GST-Bim(EL) fusion protein and identified the Akt phosphorylation site in the Bim(EL) domain as Ser(87). Further, we demonstrated that cytokine stimulation promotes Bim(EL) binding to 14-3-3 proteins. Finally, we show that mutation of Ser(87) dramatically increases the apoptotic potency of Bim(EL).

AKT (protein family) down-regulates the activity of CASP9 by phosphorylation at Ser196 (KLRRRFSsLHFMVEV).
  Evidence (PMID 10529400; Homo sapiens, neuron): Akt phosphorylation site found in human caspase-9 is absent in mouse caspase-9BAD phosphorylation by Akt is an essential step for growth factor-mediated inhibition of caspase activation
  Evidence (PMID 9812896; in vitro): Akt phosphorylated recombinant Casp9 in vitro on serine-196 and inhibited its protease activity.

AKT (protein family) up-regulates the activity of CREB1 by phosphorylation at Ser119 (EILSRRPsYRKILND).
  Evidence (PMID 9829964; Homo sapiens): The nuclear factor CREB stimulates the expression of cellular genes following its protein kinase A-mediated phosphorylation at Ser-133. Ser-133 phosphorylation, in turn, activates target gene expression by promoting recruitment of the co-activator CBP.  When overexpressed in serum-stimulated cells, Akt/PKB potently induced Ser-133 phosphorylation of CREB and promoted recruitment of CBP.
  Evidence (PMID 9829964; Homo sapiens, HEK-293 cell): When overexpressed in serum-stimulated cells, Akt/PKB potently induced Ser-133 phosphorylation of CREB and promoted recruitment of CBP. Correspondingly, Akt/PKB stimulated target gene expression via CREB in a phospho(Ser-133)-dependent manner.

AKT (protein family) down-regulates the activity of FOXO1 by phosphorylation at Thr24 (LPRPRSCtWPLPRPE), Ser319 (TFRPRTSsNASTISG), Ser256 (SPRRRAAsMDNNSKF).
  Evidence (PMID 21440011; Homo sapiens): Phosphorylation of FoxOs by Akt inhibits transcriptional functions of FoxOs and contributes to cell survival, growth and proliferation.The PI3K/Akt signaling regulates cell proliferation and survival in part by phosphorylating FoxOs to promote their interaction with 14-3-3 protein that results in nuclear exclusion and eventual ubiquitin proteasome pathway (UPP)-dependent degradation of FoxOs
  Evidence (PMID 21798082; Homo sapiens): Akt inactivates protein degradation by phosphorylating and thus repressing the transcription factors of the foxo family, and stimulates protein synthesis via the mammalian target of rapamycin (mtor) and glycogen synthase kinase 3b (gsk3b).
  Evidence (PMID 18423396; Mus musculus, MEF cell): Akt1/PKBalpha was found to be the major regulator of phosphorylation and nuclear export of FoxO1, whose presence in the nucleus strongly attenuates adipocyte differentiation
  Evidence (PMID 10377430; in vitro, CV-1 cell): Here we show that the activation of phosphatidylinositol 3 (PI3) kinase by extracellular growth factors induces phosphorylation, nuclear export, and transcriptional inactivation of FKHR1, a member of the FKHR subclass of the forkhead family of transcription factors. Protein kinase B (PKB)/Akt, a key mediator of PI3 kinase signal transduction, phosphorylated recombinant FKHR1 in vitro at threonine-24 and serine-253. Mutants FKHR1(T24A), FKHR1(S253A), and FKHR1(T24A/S253A) were resistant to both PKB/Akt-mediated phosphorylation and PI3 kinase-stimulated nuclear export.
  Evidence (PMID 11237865; Homo sapiens): The transcription factor, forkhead in rhabdomyosarcoma (fkhr), is phosphorylated at three amino acid residues (thr-24, ser-256 and ser-319) by protein kinase b (pkb)alpha.Fkhr (forkhead in rhabdomyosarcoma), afx (all1 fused gene from chromosome x) and fkhrl1 (fkhr-like 1) are phosphorylated directly by pkb in cells, preventing them from stimulating gene transcription and leading to their exit from the nucleus
  Evidence (PMID 10377430; in vitro, CV-1 cell): Here we show that the activation of phosphatidylinositol 3 (PI3) kinase by extracellular growth factors induces phosphorylation, nuclear export, and transcriptional inactivation of FKHR1, a member of the FKHR subclass of the forkhead family of transcription factors. Protein kinase B (PKB)/Akt, a key mediator of PI3 kinase signal transduction, phosphorylated recombinant FKHR1 in vitro at threonine-24 and serine-253. Mutants FKHR1(T24A), FKHR1(S253A), and FKHR1(T24A/S253A) were resistant to both PKB/Akt-mediated phosphorylation and PI3 kinase-stimulated nuclear export. These results indicate that phosphorylation by PKB/Akt negatively regulates FKHR1 by promoting export from the nucleus.
  Evidence (PMID 30519351; Homo sapiens, PANC-1 cell): The results showed that TNC induced the cytoplasmic translocation of pFOXO1 via regulation of AKT activation. As shown in Fig. 3C, stimulation of PANC-1 cells with exogenous TNC markedly increased the phosphorylation of AKT and FOXO1. Our study showed that pFOXO1 translocates from the nucleus to the cell cytoplasm after exogenous TNC treatment, which indicates that its transcriptional activity was inhibited.

AKT (protein family) down-regulates FOXO1 by relocalization.
  Evidence (PMID 18423396; Mus musculus, MEF cell): Akt1/PKBalpha was found to be the major regulator of phosphorylation and nuclear export of FoxO1, whose presence in the nucleus strongly attenuates adipocyte differentiation

AKT (protein family) stabilizes XIAP by phosphorylation at Ser87 (VGRHRKVsPNCRFIN).
  Evidence (PMID 14645242; Homo sapiens, ovary cancer cell): Akt, including akt1 and akt2, interacts with and phosphorylates x-linked inhibitor of apoptosis protein (xiap) at residue serine-87 in vitro and in vivo. Phosphorylation of xiap by akt protects xiap from ubiquitination and degradation in response to cisplatin.

AKT (protein family) up-regulates IKK-complex (complex) by phosphorylation.
  Evidence (PMID 19609947; Homo sapiens, thymoma cell): Although there are likely to be multiple levels of crosstalk between the pi3k-akt and nf-kb pathways, one mechanism has been attributed to direct phosphorylation of the amino acid residue t23 on ikb kinase alfa (ikkalfa) by akt, thereby leading to activation of this kinase upstream of nf-kb akt mediates ikkalpha phosphorylation at threonine 23 akt transiently associates in vivo with ikk and induces ikk activation. Akt mediates ikkalfa phosphorylation at threonine 23.Akt phosphorylates ikkalpha on t23, and this phosphorylation event is a prerequisite for the phosphorylation of p65 at s534 by ikkalpha and beta

TNF (Tumor necrosis factor) up-regulates AKT (protein family) (indirect).
  Evidence (PMID 11287630; Homo sapiens): Tumor necrosis factor (tnf) inhibited insulin-promoted tyrosine phosphorylation of irs-1 and activated the akt/protein kinase b serine-threonine kinase, a downstream target for phosphatidylinositol 3-kinase

TNF up-regulates the activity of NfKb-p65/p50 (complex) (indirect).
  Evidence (PMID 8530143; Homo sapiens): Data from our laboratory demonstrate that the TNF signal transduction pathway-mediating NF-kappa B activation involves two phospholipases, a phosphatidylcholine-specific phospholipase C (PC-PLC) and an endosomal acidic sphingomyelinase (aSMase). The aSMase activation by TNF is secondary to the generation of 1,2-diacylglycerol (DAG) produced by a TNF-responsive PC-PLC. SMase and its product ceramide induce degradation of the NF-kappa B inhibitor I kappa B as well as NF-kappa B activation.

TNF up-regulates the activity of TNFRSF1A by binding.
  Evidence (PMID 17151142; Homo sapiens): TNF-α has two distinct plasma membrane receptors known as p55 and p75. These data indicate that myogenic activation of p38 requires TNF-alpha receptor-mediated signaling
  Evidence (PMID 14732063; Homo sapiens): Tumour necrosis factor (TNF) exerts two main effects: a beneficial one as an anti-infection, anti-tumour cytokine, and a detrimental one in the systemic inflammatory response syndrome (SIRS). Two receptors (TNF-R) mediate these effects. two distinct types of TNF-Rs have been identified and molecularly cloned: TNF-R55 (also referred to as TNFR1, p55 or CD120a) and TNF-R75 (also called TNFR2, p75 or CD120b)
  Evidence (PMID 21133840; Homo sapiens): TNF alpha and IFN gamma exhibit a cross-talk at the level of TNFR1 to induce activation of macrophages
  Evidence (PMID 23070005; Homo sapiens): For TNFR1, the cytokine TNFα binds to the receptor and triggers its trimerization, which leads to the assembly of the receptor complex and initiation of signaling.
  Evidence (PMID 10634209; Homo sapiens): TNF-induced apoptosis is mediated primarily through the activation of type I receptors
  Evidence (PMID 11502070; Homo sapiens): Binding of tnf to the extracellular domain of tnfrsf1a leads to homotrimerization.

XIAP (E3 ubiquitin-protein ligase XIAP) destabilizes CASP9 by binding.
  Evidence (PMID 9545235; Homo sapiens, HEK-293 cell): IAPs block apoptotic events induced by caspase-8 and cytochrome c by direct inhibition of distinct caspasesThese findings demonstrate that IAPs can suppress different apoptotic pathways by inhibiting distinct caspases and identify pro-caspase-9 as a new target for IAP-mediated inhibition of apoptosis
  Evidence (PMID 11242052; Homo sapiens): A conserved XIAP-interaction motif in caspase-9 and Smac/DIABLO regulates caspase activity and apoptosis
  Evidence (PMID 12620238; in vitro): This paper reports the crystal structure of caspase-9 in an inhibitory complex with the third baculoviral iap repeat (bir3) of xiap at 2.4 a resolution. X-linked inhibitor-of-apoptosis protein (xiap) interacts with caspase-9 and inhibits its activity.

XIAP down-regulates the activity of CASP3 by binding.
  Evidence (PMID 11583623; Homo sapiens): Xiap is an endogenous inhibitor of caspase-3
  Evidence (PMID 10548111; Homo sapiens): The linker region located adjacent to the bir2 domain also participates in the binding of xiap to the effector caspases (-3 and -7).

XIAP destabilizes CASP3 by ubiquitination.
  Evidence (PMID 11447297; Homo sapiens): Xiap promotes the degradation of active-form caspase-3, but not procaspase-3, in living cells. Both the association of XIAP with caspase-3 and the RING finger domain of XIAP were essential for ubiquitination. XIAP promotes the degradation of caspase-3, which enhances its anti-apoptotic effect.

XIAP destabilizes CASP7 by binding.
  Evidence (PMID 11257231; in vitro): Our crystal structure of the complex between xiap (linker-bir2) and caspase-7 surprisingly revealed that the linker is the major determinant of binding and inhibition for the caspase.
  Evidence (PMID 11583623; in vitro): Xiap is an endogenous inhibitor of caspase-7

FOXO1 (Forkhead box protein O1) increases the expression of BCL2L11 by transcriptional regulation (indirect).
  Evidence (PMID 12913110; Homo sapiens): FOXO transcription factors directly activate bim gene expression and promote apoptosis in sympathetic neurons.

IKK-complex (complex: IKBKB, CHUK, IKBKG) down-regulates BAD by phosphorylation.
  Evidence (PMID 23332762; Homo sapiens): Ikk phosphorylates bad at serine-26 (ser26) and primes it for inactivation.

IKK-complex (complex) down-regulates the activity of BAD by phosphorylation at Ser25 (AERGLGPsPAGDGPS).
  Evidence (PMID 23332762; Mus musculus, MEF cell): Ikk phosphorylates bad at serine-26 (ser26) and primes it for inactivation.

IKK-complex (complex) destabilizes FOXO3 by phosphorylation at Ser644 (GLDFNFDsLISTQNV).
  Evidence (PMID 19188143; Homo sapiens): Ikkbeta phosphorylates foxo3a at ser644. Ikappab kinase (ikk) physically interacts with, phosphorylates, and inhibits foxo3a independent of akt and causes proteolysis of foxo3a via the ub-dependent proteasome pathway

IKK-complex (complex) down-regulates FOXO3 by phosphorylation at Ser644 (GLDFNFDsLISTQNV).
  Evidence (PMID 15084260; Homo sapiens): Ikappab kinase promotes tumorigenesis through inhibition of forkhead foxo3a. The tnf treatment of ht-29 cells increased ikk-dependent foxo3 ser644 phosphorylation.

IKK-complex (complex) down-regulates NFKBIA by phosphorylation at Ser32 (LLDDRHDsGLDSMKD), Ser36 (RHDSGLDsMKDEEYE).
  Evidence (PMID 9346241; Homo sapiens): We described the purification of a 900 kda protein kinase complex, the ikb kinase (ikk), that phosphorylates ikbalfa and ikbbeta at the sites that mediate their ubiquitination and degradation
  Evidence (PMID 21232017; Homo sapiens): Tak1 become activated and then phosphorilates and activates ikk2 which in turn now phosphorylates ikba, marking it for k48-ubiquitination and proteasomal degradation

IKK-complex (complex) destabilizes NFKBIA by phosphorylation at Ser36 (RHDSGLDsMKDEEYE).
  Evidence (PMID 9346241; Homo sapiens, HeLa cell): We described the purification of a 900 kda protein kinase complex, the ikb kinase (ikk), that phosphorylates ikbalfa and ikbbeta at the sites that mediate their ubiquitination and degradation

IKK-complex (complex) up-regulates NfKb-p65/p50 (complex) by phosphorylation.
  Evidence (PMID 15489227; Homo sapiens): Chromatographic fractionation of cell extracts allowed the identification of two distinct enzymatic activities phosphorylating ser-536. Peak 1 represents an unknown kinase, whereas peak 2 contained ikkalpha, ikkbeta, ikkepsilon, and tbk1. collectively, our results provide evidence for at least five kinases that converge on ser-536 of p65 and a novel function for this phosphorylation site in the recruitment of components of the basal transcriptional machinery to the interleukin-8 promoter.
  Evidence (PMID 19609947; Homo sapiens, HEK-293 cell): Our data suggest that the stimulation of nfkb by akt is dependent on the phosphorylation of p65 at s534, mediated by ikk (ikb kinase) alfa and beta.

IKK-complex (complex) down-regulates IKK-complex (complex) by phosphorylation.
  Evidence (PMID 10195894; Homo sapiens): Once activated, ikkbeta autophosphorylated at a carboxyl-terminal serine cluster. Such phosphorylation decreased ikk activity and may prevent prolonged activation of the inflammatory response

IKK-complex (complex) acts, with unknown effect, on IKBKG by phosphorylation at Ser376 (PPAPAYLsSPLALPS), Ser43 (PAMLHLPsEQGAPET); target in IKK-complex.
  Evidence (PMID 12657630; Homo sapiens): Phosphopeptide-mapping experiments with metabolically radiolabeled cells indicate that ikkbeta phosphorylates human ikkgamma at ser-31, ser-43, and ser-376
  Evidence (PMID 17977820; Homo sapiens): In this study we analyze the ikkbeta-mediated phosphorylation of the ikk-binding domain of nemo. In vitro, ikkbeta phosphorylates three serine residues in the domain of nemo at positions 43, 68, and 85. However, mutational analysis revealed that only the phosphorylation of serine 68 in the center of the ikk-binding domain plays an essential role for the formation and the function of the ikk complex. Thus, ser(68) phosphorylation attenuates the amino-terminal dimerization of nemo as well as the ikkbeta-nemo interaction. I

IKK-complex (complex) down-regulates the activity of IKBKG by phosphorylation at Ser68 (LRDAIRQsNQILRER), Ser85 (ELLHFQAsQREEKEF); target in IKK-complex.
  Evidence (PMID 17977820; Homo sapiens): In this study we analyze the ikkbeta-mediated phosphorylation of the ikk-binding domain of nemo. In vitro, ikkbeta phosphorylates three serine residues in the domain of nemo at positions 43, 68, and 85. However, mutational analysis revealed that only the phosphorylation of serine 68 in the center of the ikk-binding domain plays an essential role for the formation and the function of the ikk complex. Thus, ser(68) phosphorylation attenuates the amino-terminal dimerization of nemo as well as the ikkbeta-nemo interaction. I

TNFRSF1A (Tumor necrosis factor receptor superfamily member 1A) destabilizes NFKBIA (indirect).
  Evidence (PMID 21232017; Mus musculus, MEF cell, macrophage): Tnfr1-induced phosforylation and degradarionn of ikb are almost completely abolished in tradd-deficient mefs,these hallmarks of classical nf-kn signaling are only attenuated in tradd-deficient macrophage.

TNFRSF1A up-regulates the activity of TRADD by binding.
  Evidence (PMID 11502070; Homo sapiens): The death domain of tnfrsf1a provides a novel molecular interface that interacts specifically with the death domain of tradd.
  Evidence (PMID 7758105; Homo sapiens, HEK-293 cell): We have identified a novel 34 kda protein, designated tradd, that specifically interacts with an intracellular domain of tnfr1 tradd interacts with the death domain of tnfrsf1a to initiate distinct signaling cascades for two of the most important biological activities of tnf, nf-kb activation and programmed cell death tradd, a novel protein that specifically interacts with the death domain of tnfr1 and activates signaling pathways for both of these activities when overexpressed.
  Evidence (PMID 21232017; Mus musculus, MEF cell, macrophage): TRADD and RIP1 contain a C‐terminal death domain which mediates binding to the death domain of TNFR1. Upon association with ligated TNFR1, TRADD further recruits the adapter protein TRAF2 via its N‐terminal TRAF‐binding domain

TNFRSF1A up-regulates TRAF2.
  Evidence (PMID 10795740; Homo sapiens): We found that TNF-R1-mediated IKK activation requires both RIP and TRAF2 proteins. Although TRAF2 or RIP can be independently recruited to the TNF-R1 complex, neither one of them alone is capable of transducing the TNF signal that leads to IKK activation

IKBKG down-regulates the activity of NFKBIA by phosphorylation at Ser32 (LLDDRHDsGLDSMKD).
  Evidence (PMID 18412279; Homo sapiens, PBMC cell line): IκB components are phosphorylated on two amino-terminal serine residues by the IκB kinase (IKK) complex, composed of two catalytic proteins, IKKα and IKKβ, and the regulatory subunit IKKγ (NEMO, IKBKG). This modification targets IκB for degradation by the proteasome, allowing the release and nuclear translocation of NF-κB.

IKBKG up-regulates NfKb-p65/p50 (complex) by phosphorylation; acting in IKK-complex.
  Evidence (PMID 15489227; Homo sapiens): Chromatographic fractionation of cell extracts allowed the identification of two distinct enzymatic activities phosphorylating ser-536. Peak 1 represents an unknown kinase, whereas peak 2 contained ikkalpha, ikkbeta, ikkepsilon, and tbk1. collectively, our results provide evidence for at least five kinases that converge on ser-536 of p65 and a novel function for this phosphorylation site in the recruitment of components of the basal transcriptional machinery to the interleukin-8 promoter.

TRAF2 (TNF receptor-associated factor 2) up-regulates the activity of MAP3K7 by ubiquitination at Lys158 (ALIHRDLkPPNLLLV).
  Evidence (PMID 20038579; Homo sapiens, HEK-293 cell): Tumor necrosis factor receptor-associated factors 2 and 6 (traf2 and -6) act as the ubiquitin e3 ligases to mediate lys63-linked tak1 polyubiquitination at the lys158 residue in vivo and in vitro. Lys(63)-linked TAK1 polyubiquitination at the Lys(158) residue is required for TAK1-mediated IKK complex recruitment.

TRADD (Tumor necrosis factor receptor type 1-associated DEATH domain protein) up-regulates the activity of TRAF2 by binding.
  Evidence (PMID 27383048; Homo sapiens, HEK-293 cell): Upon stimulation with TNFα, TNFR1 recruits TRADD, which provides a scaffold for the assembly of complex I at the plasma membrane by binding with RIP1, TRAF2 and cIAP.
  Evidence (PMID 14585074; Mus musculus): Tradd mediates recruitment of the traf2 adaptor protein
  Evidence (PMID 18621737; Mus musculus, fibrosarcoma cell): The high affinity of the tradd-traf2 interaction is required for efficient suppression of apoptosis upon stimulation of the tumor necrosis factor receptor1 (tnfr1), tnf-receptor-associated death domain (tradd) provides a scaffold for the assembly of complex i at the plasma membrane by binding receptor interacting protein 1 (rip1), tnfreceptor- associated factor 2 ,traf2 these results provide evidence that tradd can serve as an adaptor protein and recruit traf1, traf2, or both to tnfrsf1a. The demonstration that tradd interacts with traf2 and fadd, and can recruit both to tnfrsf1a, suggested that traf2 and fadd may be involved in tnfrsf1a tradd-mediated signaling. That these interactions define two distinct signaling pathways emanating from tradd (figure 9) is supported by the ability of traf2 and fadd to activate nf-kb and induce apoptosis, respectively.

MAP3K7 (Mitogen-activated protein kinase kinase kinase 7) destabilizes NFKBIA (indirect).
  Evidence (PMID 9480845; Homo sapiens, HeLa cell): Overexpression of tak1 together with its activator protein, tak1 binding protein 1 (tab1), induced the nuclear translocation of nf-kappa b p50/p65 heterodimer accompanied by the degradation of i kappa b alpha and i kappa b beta, and the expression of kappa b-dependent reporter gene.

MAP3K7 up-regulates the activity of NfKb-p65/p50 (complex) (indirect).
  Evidence (PMID 9480845; Homo sapiens): Overexpression of tak1 together with its activator protein, tak1 binding protein 1 (tab1), induced the nuclear translocation of nf-kappa b p50/p65 heterodimer accompanied by the degradation of i kappa b alpha and i kappa b beta, and the expression of kappa b-dependent reporter gene...[]...These Results suggest that tak1 induces nf-kappa b activation through a novel nik-independent signaling pathway

MAP3K7 up-regulates the activity of IKK-complex (complex) by phosphorylation.
  Evidence (PMID 21232017; Homo sapiens): Tak1 become activated and then phosphorilates and activates ikk2 whic in turn now phosphorylates ikba, marking it for k48-ubiquitination and proteasomal degradation.
  Evidence (PMID 21133840; Homo sapiens): RIP-1 recruitment of MEKK-3 and transforming growth factor-beta (TGFbeta)-activated kinase (TAK1) subsequently activates the IKK (inhibitor of κB kinase) complex

MAP3K7 up-regulates IKK-complex (complex) by phosphorylation.
  Evidence (PMID 11460167; Homo sapiens): Tak1 kinase complex phosphorylates and activates ikk in a manner that depends on traf6 and ubc13-uev1a

MAP3K7 up-regulates the activity of IKBKG by binding; target in IKK-complex.
  Evidence (PMID 20038579; Homo sapiens): This result suggests that ikkgamma/nemo binds to the polyubiquitinated tak1.

MAP3K7 up-regulates the activity of MAP3K7 by phosphorylation at Ser192 (HMTNNKGsAAWMAPE), Thr178 (LKICDFGtACDIQTH), Thr184 (GTACDIQtHMTNNKG), Thr187 (CDIQTHMtNNKGSAA).
  Evidence (PMID 10702308; Homo sapiens): A mutant of TAK1 that lacks kinase activity is not phosphorylated either following IL-1 treatment or when coexpressed with TAB1, indicating that TAK1 phosphorylation is due to autophosphorylation. Furthermore, mutation to alanine of a conserved serine residue (Ser-192) in the activation loop between kinase domains VII and VIII abolishes both phosphorylation and activation of TAK1. These results suggest that IL-1 and ectopic expression of TAB1 both activate TAK1 via autophosphorylation of Ser-192.
  Evidence (PMID 20538596; in vitro): Analyses of phosphorylation site mutants of the activation segment indicate that autophosphorylation of Ser-192 precedes TAB1 phosphorylation and is followed by sequential phosphorylation of Thr-178, Thr-187, and finally Thr-184. Finally, we present a model for the chronological order of events governing TAB1-induced TAK1 autoactivation.

Genes: AKT1, AKT2, AKT3, BAD, BCL2, BCL2L11, BRAF, CASP3, CASP7, CASP9, CHUK, CREB1, FOXO1, FOXO3, GRB2, IKBKB, IKBKG, MAP2K1, MAP2K2, MAP3K7, MAPK1, MAPK3, NFKB1, NFKBIA, NRAS, RELA, RPS6KA1, SOS1, TNF, TNFRSF1A, TRADD, TRAF2, XIAP